Bisphenol degradation (SABIO-RK pathway)
Class: Xenobiotics Biodegradation and Metabolism

1. O2 + 2,3-Bis(4-hydroxyphenyl)-1,2-propanediol <-> 4-Hydroxybenzoate + 4-Hydroxyphenacyl alcohol
2. 1,2-Bis(4-hydroxyphenyl)-2-propanol <-> H2O + 4,4'-Dihydroxy-alpha-methylstilbene
3. H+ + NADPH + O2 + 4-Ethylphenol <-> H2O + NADP+ + 1-(4'-Hydroxyphenyl)ethanol
4. Tetrabromobisphenol A <-> Tribromobisphenol A + Hydrobromic acid
5. O2 + 4-Hydroxyphenacyl alcohol <-> Formate + 4-Hydroxybenzoate
6. O2 + 4,4'-Dihydroxy-alpha-methylstilbene <-> 4-Hydroxybenzaldehyde + 4'-Hydroxyacetophenone
7. NAD+ + 1-(4'-Hydroxyphenyl)ethanol <-> NADH + H+ + 4'-Hydroxyacetophenone
   4-hydroxyacetophenone monooxygenase (EC 1.14.13.84): Pseudomonas fluorescens hapE (Q93TJ5)
8. Tribromobisphenol A <-> Dibromobisphenol A + Hydrobromic acid
9. H+ + NADPH + O2 + 4'-Hydroxyacetophenone <-> H2O + NADP+ + 4-Hydroxyphenylacetate
   4-hydroxyacetophenone monooxygenase (EC 1.14.13.84): Pseudomonas fluorescens hapE (Q93TJ5)
   inhibitors (-): 3-Aminopyridine adenine dinucleotide phosphate
   cofactors: FAD
10. Dibromobisphenol A <-> Monobromobisphenol A + Hydrobromic acid
11. Monobromobisphenol A <-> Bisphenol A + Hydrobromic acid
12. Bisphenol A <-> 5-Hydroxybisphenol A
13. Bisphenol A <-> 4-Methyl-2,4-bis-(p-hydroxyphenyl)pent-1-ene
14. 5-Hydroxybisphenol A <-> 4,5-Bisphenol-o-quinone